benz(a)anthracene
Danio rerio, Comparative Toxicogenomics Database, MeSH C030935

Benz(a)anthracene results in increased expression of mRNA:
- ahr2, ahrra, ahrrb, aifm2, aoc2, asb13a.2, ccl27a, ccn2b, ccr9a, cdkn1ba, ctsl.1, cxcr4a, cyb5a, cyp1b1, cyp1c1, cyp1c2, ethe1, foxf2a, foxq1a, gch1, gsr, hgd, hmox1b, keap1a, krt1-19d, maff, mmp17b, mob1bb, mpx, pgd, pir, prdx1, psat1, ptn, s100z, slc1a4, slc30a1a, slco2a1, sult2st2, sult6b1, tiparp, tm6sf2b, tstd1, twist2, ugt1b5, ugt1b7, ved, vegfd, wfikkn1 (PMID 23656968)
- cyp1a (PMID 17112560)

Benz(a)anthracene results in decreased expression of mRNA:
- ankdd1b, armc1l, atp2a2a, cfd, cxcl12b, edn2, f13a1b, fkbp14, g0s2, gja4, hibadhb, lgals3bp.3, lrata, mapk10, mstnb, per1a, plvapb, prl, slc5a1, smtlb, ttk (PMID 23656968)

Benz(a)anthracene results in increased expression of protein:
- cyp1a (PMID 17112560)

Interactions in context:
- AHR2 results in increased susceptibility to benz(a)anthracene (PMID 17112560, 21964300)
- [benz(a)anthracene co-treated with benzo(k)fluoranthene co-treated with benzo(b)fluoranthene co-treated with chrysene co-treated with Benzo(a)pyrene] results in increased expression of AHRRB mRNA (PMID 27283969)
- [benz(a)anthracene co-treated with benzo(k)fluoranthene co-treated with benzo(b)fluoranthene co-treated with chrysene co-treated with Benzo(a)pyrene] results in increased expression of CYP1A mRNA (PMID 27283969)
- [pyrene co-treated with fluoranthene co-treated with retene co-treated with benz(a)anthracene co-treated with chrysene co-treated with naphthalene co-treated with acenaphthene co-treated with phenanthrene co-treated with fluorene] results in increased expression of CYP1A protein (PMID 29630969)
- [pyrene co-treated with retene co-treated with benz(a)anthracene] results in increased expression of CYP1A protein (PMID 29630969)
- [benz(a)anthracene co-treated with benzo(k)fluoranthene co-treated with benzo(b)fluoranthene co-treated with chrysene co-treated with Benzo(a)pyrene] results in increased expression of GSTP1 mRNA (PMID 27283969)

Effects on cell and tissue processes:
- benz(a)anthracene affects body morphogenesis, in Embryo, Nonmammalian (PMID 35033653)
- [pyrene co-treated with retene co-treated with benz(a)anthracene] affects body morphogenesis, in Torso (PMID 29630969)
- [benz(a)anthracene affects embryo development] which affects circulatory system development, in Embryo, Nonmammalian, Cardiovascular System (PMID 35033653)
- [benz(a)anthracene affects embryo development] which affects developmental growth, in Embryo, Nonmammalian (PMID 35033653)
- benz(a)anthracene affects embryo development, in Embryo, Nonmammalian (PMID 35033653)
- benz(a)anthracene affects embryo development, in Embryo, Nonmammalian, Mouth (PMID 35033653)
- benz(a)anthracene affects embryo development, in Embryo, Nonmammalian, Yolk Sac (PMID 35033653)
- benz(a)anthracene affects embryo development, in Embryo, Nonmammalian, Tail (PMID 35033653)
- [benz(a)anthracene affects embryo development] which affects head development, in Embryo, Nonmammalian, Head (PMID 35033653)
- [benz(a)anthracene affects embryo development] which affects locomotion, in Embryo, Nonmammalian (PMID 35033653)
- [benz(a)anthracene affects embryo development] which affects pericardium development, in Embryo, Nonmammalian, Pericardium (PMID 35033653)
- benz(a)anthracene results in decreased embryo development, in Embryo, Nonmammalian (PMID 36585251)
- [pyrene co-treated with fluoranthene co-treated with retene co-treated with benz(a)anthracene co-treated with chrysene co-treated with naphthalene co-treated with acenaphthene co-treated with phenanthrene co-treated with fluorene] results in decreased habituation (PMID 29630969)
- [benz(a)anthracene affects response to light stimulus] which affects motor behavior (PMID 29630969)
- [[pyrene co-treated with fluoranthene co-treated with retene co-treated with benz(a)anthracene co-treated with chrysene co-treated with naphthalene co-treated with acenaphthene co-treated with phenanthrene co-treated with fluorene] affects response to light stimulus] which affects motor behavior (PMID 29630969)
- [[pyrene co-treated with retene co-treated with benz(a)anthracene] affects response to light stimulus] which affects motor behavior (PMID 29630969)
- [pyrene co-treated with fluoranthene co-treated with retene co-treated with benz(a)anthracene co-treated with chrysene co-treated with naphthalene co-treated with acenaphthene co-treated with phenanthrene co-treated with fluorene] affects notochord development, in Notochord (PMID 29630969)
- [pyrene co-treated with retene co-treated with benz(a)anthracene] affects notochord development, in Notochord (PMID 29630969)
- benz(a)anthracene affects response to light stimulus (PMID 29630969)
- [pyrene co-treated with fluoranthene co-treated with retene co-treated with benz(a)anthracene co-treated with chrysene co-treated with naphthalene co-treated with acenaphthene co-treated with phenanthrene co-treated with fluorene] affects response to light stimulus (PMID 29630969)
- [pyrene co-treated with retene co-treated with benz(a)anthracene] affects response to light stimulus (PMID 29630969)
